Targeting Notch signaling pathway to overcome drug-resistance for cancer therapy
Targeting Notch signaling pathway to overcome drug-resistance for cancer therapy. Zhiwei Wang, et al. Biochim Biophys Acta. ;1806(2):258-267. PMC2955995, F1

Both receptors and ligands contain multiple conserved domains. Notch is a single-pass transmembrane receptor. The extracellular domain contains EGF-like repeats and a cysteine-rich region. The intracellular domain contains the RAM domain, NLS, ANK, TAD and PEST domain. Notch ligands have multiple EGF-like repeats in their extracellular domain and a CR in Jagged which are absent in Delta. B, Schematic of Notch signaling. Notch signaling is activated after ligand binding to an adjacent Notch receptor between two neighboring cells. Upon activation, Notch receptors undergo a series of proteolytic cleavages by the metalloprotease, TACE, and γ-secretase complex. The cleavage releases the NICD into the cytoplasm, which can subsequently translocate into the nucleus. In the absence of NICD, transcription of Notch target genes is inhibited by a repressor complex mediated by the CSL. When NICD is in the nucleus, it forms an active transcriptional complex due to displacing the histone deacetylase-corepressor complex and recruiting the protein MAML1 and histone acetyltransferases to the CSL complex, leading to convert it from a transcriptional repressor into a transcription activator complex, leading to activation of Notch target genes. Diagram of putative therapeutic target in the Notch pathway. Notch signaling could be inhibited theoretically at many different levels. It is possible to (1) interfere with Notch-ligand interactions, (2) inhibit receptor activation, (3) promote Notch ubiquitination and degradation, (4) inhibit its translocation to the nuclear compartment and (5) inhibit NICD nuclear complex formation.ANK: Ankyrin repeat, CR: Cysteine rich region, DSL: Delta-serrate-lag2, EGF: Epidermal growth factor, LNR: Lin12/Notch repeats, NLS: Nuclear localization signals, PEST: Proline, glutamine, serine,threonine, RAM: RBP-J association molecule domain, TAD: Transcriptional activator domain, TM: Transmembrane domain. CSL: C protein binding factor 1/Suppressor of Hairless/Lag-1, NICD: Notch intracellular domain, TACE: tumor necrosis factor-α-converting enzyme, MAML1: mastermind-like 1.

Possible Homo sapiens genes, matched automatically to the figure's text: NOTCH1, NOTCH2, NOTCH3, NOTCH4, HEY
